Dysregulation of the Nitric Oxide/Dimethylarginine Pathway in Hypoxic Pulmonary Vasoconstriction—Molecular Mechanisms and Clinical Significance
Dysregulation of the Nitric Oxide/Dimethylarginine Pathway in Hypoxic Pulmonary Vasoconstriction—Molecular Mechanisms and Clinical Significance. Juliane Hannemann, et al. Front Med (Lausanne). 2022;9:835481. PMC8891573, F1

Schematic representation of pathways of dimethylarginine biosynthesis and metabolism. Dimethylarginines are formed during (di-)methylation of protein-bound L-arginine residues by a family of protein arginine N-methyltransferases (PRMTs). Free ADMA and SDMA are released during physiological hydrolytic protein turnover. Asymmetric dimethylarginine (ADMA) inhibits nitric oxide (NO) synthesis from L-arginine, whilst symmetric dimethylarginine (SDMA) does not directly interfere with NO synthase activity. ADMA is metabolically degraded to L-citrulline and dimethylamine by either of two isoforms of dimethylarginine dimethylaminohydrolase (DDAH). Both ADMA and SDMA can be cleaved by alanine glyoxylate aminotransferase-2 (AGXT2); this enzyme is the major pathway of SDMA clearance. Minor amounts of both ADMA and SDMA can also be excreted into the urine.

Possible Homo sapiens genes, matched automatically to the figure's text: DDAH1, DDAH2, AGXT2
Possible Mus musculus genes, matched automatically to the figure's text: Ddah1, Ddah2, Agxt2
